patchouli alcohol
Rattus norvegicus, Comparative Toxicogenomics Database, MeSH C052983

Interactions in context:
- patchouli alcohol inhibits the reaction [Ethanol results in decreased activity of CAT protein] (PMID 25168850)
- patchouli alcohol inhibits the reaction [Ethanol results in decreased expression of IL10 protein] (PMID 25168850)
- patchouli alcohol inhibits the reaction [Ethanol results in increased expression of IL6 protein] (PMID 25168850)
- patchouli alcohol inhibits the reaction [Indomethacin results in decreased expression of PTGS1 mRNA] (PMID 25168850)
- patchouli alcohol inhibits the reaction [Indomethacin results in decreased expression of PTGS2 mRNA] (PMID 25168850)
- patchouli alcohol inhibits the reaction [Ethanol results in increased expression of TNF protein] (PMID 25168850)
